Kinase: MAP3K21 (mitogen-activated protein kinase kinase kinase 21)
Species: Homo sapiens
Database: PhosphoSitePlus kinase-substrate dataset
Notation: residue and position, then seven residues on each side, with modifiable residues in lower case

Substrates (1):
- IL17RB (interleukin 17 receptor B): Y447 LHKYVVVyFREIDTK in SEFIR (in vivo)
